Reaction: 2-O-(alpha-D-glucopyranosyl)-D-glycerate D-glucohydrolase
KEGG reaction R12250

[Equation]
2-O-(alpha-D-Glucopyranosyl)-D-glycerate + H2O <=> D-Glucose + D-Glycerate

[Compounds]
  H2O (C00001, H2O)
  D-Glucose (C00031, C6H12O6)
  D-Glycerate (C00258, C3H6O4)
  2-O-(alpha-D-Glucopyranosyl)-D-glycerate (C19792, C9H16O9)

[Substrate-product pairs]
  D-Glycerate / 2-O-(alpha-D-Glucopyranosyl)-D-glycerate (RC00397)
  D-Glucose / 2-O-(alpha-D-Glucopyranosyl)-D-glycerate (RC00746)

[Enzymes]
  glucosylglycerate hydrolase (EC 3.2.1.208)

[Orthologs]
  glucosylglycerate hydrolase (ggH, K23086)
